# RFX2 (regulatory factor X2)

Organism: Homo sapiens
Source: OmniPath curated transcription factor targets

Targets, with the resources that list them (2):
- IL5RA (interleukin 5 receptor subunit alpha): CollecTRI, DoRothEA, GEREDB, TRRUST; PMID 10330134, 10706293
- FGF1 (fibroblast growth factor 1): CollecTRI, DoRothEA, ExTRI, TRRUST; PMID 22415835, 23647222
